Organism: Homo sapiens
Source: CollecTRI2
Regulator class: candidate transcription cofactor
Content: signed links from curated resources and from text mining of abstracts (ExTRI2); counts in brackets are statements of an increase or a decrease

Activated targets (24):
- WRN (WRN RecQ like helicase): ExTRI2 (4 up, 0 down); PMID 29668972, 15965237, 37609214, 19812417
- HELQ (helicase, POLQ like): ExTRI2; PMID 21195035
- ERCC5 (ERCC excision repair 5, endonuclease): ExTRI2; PMID 8626644
- ATRIP (ATR interacting protein): ExTRI2 (2 up, 0 down); PMID 30975033
- BRIP1 (BRCA1 interacting DNA helicase 1): ExTRI2; PMID 19419957
- POLA1 (DNA polymerase alpha 1, catalytic subunit): ExTRI2 (4 up, 0 down); PMID 7665601, 1375330, 1508673, 7759535, 9214288
- SMARCAL1 (SNF2 related chromatin remodeling annealing helicase 1): ExTRI2; PMID 25552480, 19793862
- PALB2 (partner and localizer of BRCA2): ExTRI2; PMID 25113031
- HSPA4 (heat shock protein family A (Hsp70) member 4): ExTRI2; PMID 22940245
- CHEK1 (checkpoint kinase 1): ExTRI2 (3 up, 0 down); PMID 20233725, 20616048, 31690264, 12791985, 25485589
- PRIMPOL (primase and DNA directed polymerase): ExTRI2 (4 up, 1 down); PMID 28396594, 28534480, 36318733
- CDC25C (cell division cycle 25C): ExTRI2; PMID 34816659
- ERCC4 (ERCC excision repair 4, endonuclease catalytic subunit): ExTRI2 (2 up, 0 down); PMID 8626644, 28607004
- HFM1 (helicase for meiosis 1): ExTRI2 (7 up, 2 down); PMID 1649181, 29668972, 37609214, 19419957, 21846330, 16950766
- BLM (BLM RecQ like helicase): ExTRI2 (2 up, 0 down); PMID 29388204, 32101168
- POLD1 (DNA polymerase delta 1, catalytic subunit): ExTRI2 (2 up, 0 down); PMID 9882630, 31184586, 1346062
- DNAH8 (dynein axonemal heavy chain 8): ExTRI2; PMID 35385349
- ERCC1 (ERCC excision repair 1, endonuclease non-catalytic subunit): ExTRI2 (2 up, 0 down); PMID 8626644, 28607004
- ATR (ATR checkpoint kinase): ExTRI2 (13 up, 2 down); PMID 30975033, 22099311, 24038466, 37461444, 24965470, 15279775, 35227284, 28666352 and 5 more
- CDKN3 (cyclin dependent kinase inhibitor 3): ExTRI2; PMID 38137027
- UNG (uracil DNA glycosylase): ExTRI2 (2 up, 0 down); PMID 31866506, 36883884, 38000394
- DNA2 (DNA replication helicase/nuclease 2): ExTRI2; PMID 18593712
- BAX (BCL2 associated X, apoptosis regulator): ExTRI2; PMID 12478472
- EXO1 (exonuclease 1): ExTRI2; PMID 21325134

Repressed targets (19):
- FANCD2 (FA complementation group D2): ExTRI2; PMID 27398742
- TOP3A (DNA topoisomerase III alpha): ExTRI2; PMID 22911760
- NOS3 (nitric oxide synthase 3): ExTRI2 (0 up, 2 down); PMID 11063722, 15864134
- PRKDC (protein kinase, DNA-activated, catalytic subunit): ExTRI2; PMID 37461444
- APEX1 (apurinic/apyrimidinic endodeoxyribonuclease 1): ExTRI2; PMID 16356936
- PIF1 (PIF1 5'-to-3' DNA helicase): ExTRI2; PMID 37178921
- CHEK2 (checkpoint kinase 2): ExTRI2 (1 up, 1 down); PMID 15620706, 34816659
- NEIL1 (nei like DNA glycosylase 1): ExTRI2 (1 up, 1 down); PMID 20338831
- FEN1 (flap structure-specific endonuclease 1): ExTRI2 (0 up, 3 down); PMID 12948395, 20959454, 14690413
- RECQL4 (RecQ like helicase 4): ExTRI2; PMID 16214424
- APOBEC1 (apolipoprotein B mRNA editing enzyme catalytic subunit 1): ExTRI2; PMID 33330905
- APOBEC3A (apolipoprotein B mRNA editing enzyme catalytic subunit 3A): ExTRI2 (0 up, 2 down); PMID 34697369, 33074285
- FOCAD (focadhesin): ExTRI2; PMID 32898818
- APOBEC3G (apolipoprotein B mRNA editing enzyme catalytic subunit 3G): ExTRI2 (0 up, 2 down); PMID 21935481
- CDKN1A (cyclin dependent kinase inhibitor 1A): ExTRI2 (0 up, 3 down); PMID 15620706, 12478472
- TP53 (tumor protein p53): ExTRI2 (1 up, 1 down); PMID 37461444, 17616578, 27230542, 34316690
- JTB (jumping translocation breakpoint): ExTRI2; PMID 30291044
- DIABLO (diablo IAP-binding mitochondrial protein): ExTRI2; PMID 34902432
- ATM (ATM serine/threonine kinase): ExTRI2 (0 up, 2 down); PMID 37461444, 15197179

Targets with no sign in the literature, given a positive sign by the database's default rules (19):
- PDGFA (platelet derived growth factor subunit A): ExTRI2; PMID 7883585
- CASP3 (caspase 3): ExTRI2; PMID 29601890
- PRM1 (protamine 1): ExTRI2; PMID 35255318
- RPA3 (replication protein A3): ExTRI2; PMID 37858134
- POLB (DNA polymerase beta): ExTRI2; PMID 31184586
- HBB (hemoglobin subunit beta): ExTRI2; PMID 35255318
- MYC (MYC proto-oncogene, bHLH transcription factor): ExTRI2; PMID 7935372, 26810065
- DMC1 (DNA meiotic recombinase 1): ExTRI2; PMID 18583359
- AURKB (aurora kinase B): ExTRI2; PMID 37230964
- PIK3CA (phosphatidylinositol-4,5-bisphosphate 3-kinase catalytic subunit alpha): ExTRI2; PMID 33307803
- POT1 (protection of telomeres 1): ExTRI2; PMID 37770150, 34764137
- RAD9A (RAD9 checkpoint clamp component A): ExTRI2; PMID 38137027
- RAD52 (RAD52 DNA repair protein): ExTRI2; PMID 12139939
- RNASEH1 (ribonuclease H1): ExTRI2; PMID 28257700
- PARP1 (poly(ADP-ribose) polymerase 1): ExTRI2; PMID 30291044
- RAD18 (RAD18 E3 ubiquitin protein ligase): ExTRI2; PMID 30700555
- BRCA2 (BRCA2 DNA repair associated): ExTRI2; PMID 21409565
- ETAA1 (ETAA1 activator of ATR kinase): ExTRI2; PMID 27601467
- RAD51 (RAD51 recombinase): ExTRI2; PMID 34741010, 34316690

Regulator: RPA1 (replication protein A1)
